pentagalloylglucose
Mus musculus, Comparative Toxicogenomics Database, MeSH C435084

Interactions in context:
- pentagalloylglucose inhibits the reaction [[1-Methyl-3-isobutylxanthine co-treated with Dexamethasone co-treated with INS protein] results in increased expression of ACACA mRNA] (PMID 30721698)
- pentagalloylglucose inhibits the reaction [TNF protein results in increased expression of CCL2 protein] (PMID 30721698)
- pentagalloylglucose inhibits the reaction [[1-Methyl-3-isobutylxanthine co-treated with Dexamethasone co-treated with INS protein] results in increased expression of CEBPA mRNA] (PMID 30721698)
- pentagalloylglucose inhibits the reaction [[1-Methyl-3-isobutylxanthine co-treated with Dexamethasone co-treated with INS protein] results in increased expression of CEBPA protein] (PMID 30721698)
- pentagalloylglucose inhibits the reaction [[1-Methyl-3-isobutylxanthine co-treated with Dexamethasone co-treated with INS protein] results in increased expression of FAS mRNA] (PMID 30721698)
- pentagalloylglucose inhibits the reaction [TNF protein results in increased expression of IL6 protein] (PMID 30721698)
- pentagalloylglucose inhibits the reaction [[1-Methyl-3-isobutylxanthine co-treated with Dexamethasone co-treated with INS protein] results in increased expression of PPARG mRNA] (PMID 30721698)
- pentagalloylglucose inhibits the reaction [[1-Methyl-3-isobutylxanthine co-treated with Dexamethasone co-treated with INS protein] results in increased expression of PPARG protein] (PMID 30721698)
- pentagalloylglucose inhibits the reaction [[1-Methyl-3-isobutylxanthine co-treated with Dexamethasone co-treated with INS protein] results in increased expression of SCD1 mRNA] (PMID 30721698)
- pentagalloylglucose inhibits the reaction [[1-Methyl-3-isobutylxanthine co-treated with Dexamethasone co-treated with INS protein] results in increased expression of SCD1 protein] (PMID 30721698)
- pentagalloylglucose inhibits the reaction [[1-Methyl-3-isobutylxanthine co-treated with Dexamethasone co-treated with INS protein] results in increased expression of SREBF1 mRNA] (PMID 30721698)
- pentagalloylglucose inhibits the reaction [[1-Methyl-3-isobutylxanthine co-treated with Dexamethasone co-treated with INS protein] results in increased expression of SREBF1 protein] (PMID 30721698)
- pentagalloylglucose inhibits the reaction [[1-Methyl-3-isobutylxanthine co-treated with Dexamethasone co-treated with INS protein] results in increased phosphorylation of MAPK1 protein] (PMID 30721698)
- pentagalloylglucose inhibits the reaction [[1-Methyl-3-isobutylxanthine co-treated with Dexamethasone co-treated with INS protein] results in increased phosphorylation of MAPK3 protein] (PMID 30721698)
- pentagalloylglucose inhibits the reaction [[1-Methyl-3-isobutylxanthine co-treated with Dexamethasone co-treated with INS protein] results in increased phosphorylation of MAPK8 protein] (PMID 30721698)
- pentagalloylglucose inhibits the reaction [[1-Methyl-3-isobutylxanthine co-treated with Dexamethasone co-treated with INS protein] results in increased phosphorylation of MAPK9 protein] (PMID 30721698)
- pentagalloylglucose inhibits the reaction [TNF protein results in increased phosphorylation of MAPK1 protein] (PMID 30721698)
- pentagalloylglucose inhibits the reaction [TNF protein results in increased phosphorylation of MAPK3 protein] (PMID 30721698)
- pentagalloylglucose inhibits the reaction [TNF protein results in increased phosphorylation of MAPK8 protein] (PMID 30721698)
- pentagalloylglucose inhibits the reaction [TNF protein results in increased phosphorylation of MAPK9 protein] (PMID 30721698)

Effects on cell and tissue processes:
- pentagalloylglucose results in increased negative regulation of cell population proliferation, in 3T3-L1 Cells (PMID 30721698)
- pentagalloylglucose inhibits the reaction [[1-Methyl-3-isobutylxanthine co-treated with Dexamethasone co-treated with INS protein] results in increased positive regulation of fat cell differentiation], in 3T3-L1 Cells (PMID 30721698)
- pentagalloylglucose inhibits the reaction [TNF protein results in increased positive regulation of I-kappaB kinase/NF-kappaB signaling], in 3T3-L1 Cells (PMID 30721698)
- pentagalloylglucose inhibits the reaction [TNF protein results in increased positive regulation of inflammatory response], in 3T3-L1 Cells (PMID 30721698)
- pentagalloylglucose inhibits the reaction [[1-Methyl-3-isobutylxanthine co-treated with Dexamethasone co-treated with INS protein] results in increased positive regulation of p38MAPK cascade], in 3T3-L1 Cells (PMID 30721698)
- pentagalloylglucose inhibits the reaction [TNF protein results in increased positive regulation of p38MAPK cascade], in 3T3-L1 Cells (PMID 30721698)
- pentagalloylglucose inhibits the reaction [[1-Methyl-3-isobutylxanthine co-treated with Dexamethasone co-treated with INS protein] results in increased positive regulation of sequestering of triglyceride], in 3T3-L1 Cells (PMID 30721698)
